A KEGG ortholog group

Pathways
- Viral genome structure (map03230)
- Viral replication (map03240)
- Virion - Ebolavirus, Lyssavirus and Morbillivirus (map03265)
- Measles (map05162)

Networks
- Measles virus (MV) (nt06169)
- TLR signaling (nt06517)
- RLR signaling (nt06519)
- MV V/P/C to RIG-I-NFKB signaling pathway (N00689)
- MV P to TLR2/4-NFKB signaling pathway (N00692)
- MV V/P to IFN signaling pathway (N00693)
- MV V/P/C to IFN signaling pathway (N00694)
- HV P to p53-mediated transcription (N00697)

Functional classification
- KEGG Orthology (KO) > Brite Hierarchies > Viral protein families > Viral proteins
- Viral proteins > -ssRNA viruses > Measles virus

Name of this ortholog: Morbillivirus phosphoprotein
KEGG ortholog K19377
Symbol: P, P/V/C

References
- Krumm SA et al. The measles virus nucleocapsid protein tail domain is dispensable for viral polymerase recruitment and activity. J Biol Chem 288:29943-53 (2013) doi:10.1074/jbc.M113.503862
